# Biosynthesis of secondary metabolites (part 24 of 29)
KEGG reference pathway map01110

Further reactions:
Zeaxanthin <=> Adonixanthin. Reaction R07571: Zeaxanthin + 2 Reduced acceptor + 2 Oxygen <=> Adonixanthin + 2 Acceptor + 3 H2O [EC 1.14.99.64]. Catalysed by beta-carotene/zeaxanthin 4-ketolase (crtW, BKT, K09836).
Zeaxanthin <=> Zeaxanthin diglucoside. Reaction R07574: Zeaxanthin + 2 UDP-glucose <=> Zeaxanthin diglucoside + 2 UDP [EC 2.4.1.276]. Catalysed by zeaxanthin glucosyltransferase (crtX, K14596).
Zeaxanthin <=> beta-Citraurin. Reaction R10843: Zeaxanthin + Oxygen <=> beta-Citraurin + (3S)-3-Hydroxycyclocitral [EC 1.13.11.84]. Catalysed by crocetin dialdehyde synthase (CCD2, K22458).
beta-Citraurin <=> Crocetin dialdehyde. Reaction R10844: beta-Citraurin + Oxygen <=> Crocetin dialdehyde + (3S)-3-Hydroxycyclocitral [EC 1.13.11.84]. Catalysed by crocetin dialdehyde synthase (CCD2, K22458).
Links beta-Cryptoxanthin and 3'-Hydroxyechinenone. Reaction R07564: beta-Cryptoxanthin + 2 Reduced acceptor + 2 Oxygen <=> 3'-Hydroxyechinenone + 2 Acceptor + 3 H2O [EC 1.14.99.63]. Catalysed by beta-carotene/zeaxanthin 4-ketolase (crtW, BKT, K09836); beta-carotene 4-ketolase/3-hydroxylase (CRTS, ASY, K23037).
beta-Cryptoxanthin <=> 3-Hydroxyechinenone. Reaction R07565: beta-Cryptoxanthin + 2 Reduced acceptor + 2 Oxygen <=> 3-Hydroxyechinenone + 2 Acceptor + 3 H2O [EC 1.14.99.64]. Catalysed by beta-carotene/zeaxanthin 4-ketolase (crtW, BKT, K09836).
Dihydrokaempferol <=> Taxifolin. Reaction R03124: Dihydrokaempferol + [Reduced NADPH---hemoprotein reductase] + Oxygen <=> Taxifolin + [Oxidized NADPH---hemoprotein reductase] + H2O [EC 1.14.14.81, 1.14.14.82]. Catalysed by flavonoid 3'-monooxygenase (CYP75B1, K05280); flavonoid 3',5'-hydroxylase (CYP75A, K13083).
Dihydrokaempferol <=> Kaempferol. Reaction R03126: Dihydrokaempferol + 2-Oxoglutarate + Oxygen <=> Kaempferol + Succinate + CO2 + H2O [EC 1.14.20.6]. Catalysed by flavonol synthase (FLS, K05278).
Kaempferol <=> Quercetin. Reaction R06538: Kaempferol + [Reduced NADPH---hemoprotein reductase] + Oxygen <=> Quercetin + [Oxidized NADPH---hemoprotein reductase] + H2O [EC 1.14.14.81, 1.14.14.82]. Catalysed by flavonoid 3'-monooxygenase (CYP75B1, K05280); flavonoid 3',5'-hydroxylase (CYP75A, K13083).
Kaempferol <=> Kaempferol 3-O-glucoside. Reaction R06611: Kaempferol + UDP-glucose <=> Kaempferol 3-O-glucoside + UDP [EC 2.4.1.91]. Catalysed by flavonol 3-O-glucosyltransferase (K10757).
Kaempferol 3-O-glucoside <=> Kaempferol 3-O-beta-D-glucosyl-(1->2)-beta-D-glucoside. Reaction R06804: Kaempferol 3-O-glucoside + UDP-glucose <=> Kaempferol 3-O-beta-D-glucosyl-(1->2)-beta-D-glucoside + UDP [EC 2.4.1.239]. Catalysed by flavonol-3-O-glucoside/galactoside glucosyltransferase (FG3, K22794).
Links Kaempferol 3-O-beta-D-glucosyl-(1->2)-beta-D-glucoside and Kaempferol 3-sophorotrioside. Reaction R06805: Kaempferol 3-O-beta-D-glucosyl-(1->2)-beta-D-glucoside + UDP-glucose <=> Kaempferol 3-sophorotrioside + UDP [EC 2.4.1.240]. Enzyme: flavonol-3-O-glycoside glucosyltransferase.
Kaempferol 3-O-glucoside <=> Kaempferol-3-O-rutinoside. Reaction R12046: Kaempferol 3-O-glucoside + UDP-L-rhamnose <=> Kaempferol-3-O-rutinoside + UDP [EC 2.4.1.159]. Catalysed by flavonol-3-O-glucoside L-rhamnosyltransferase (FG2, K22772).
Kaempferol <=> Kaempferol-3-O-galactoside. Reaction R06808: Kaempferol + UDP-alpha-D-galactose <=> Kaempferol-3-O-galactoside + UDP [EC 2.4.1.234]. Catalysed by kaempferol 3-O-beta-D-galactosyltransferase (K13269).
Kaempferol-3-O-galactoside <=> Kaempferol 3-O-beta-D-glucosylgalactoside. Reaction R08128: Kaempferol-3-O-galactoside + UDP-glucose <=> Kaempferol 3-O-beta-D-glucosylgalactoside + UDP [EC 2.4.1.-]. Catalysed by flavonol-3-O-glucoside/galactoside glucosyltransferase (FG3, K22794).
cis-3,4-Leucopelargonidin <=> Dihydrokaempferol. Reaction R06540: cis-3,4-Leucopelargonidin + 2-Oxoglutarate + Oxygen <=> Dihydrokaempferol + Succinate + CO2 + H2O [EC 1.14.20.4]. Catalysed by anthocyanidin synthase (ANS, K05277).
cis-3,4-Leucopelargonidin <=> Afzelechin. Reaction R06615: cis-3,4-Leucopelargonidin + NADPH + H+ <=> Afzelechin + NADP+ + H2O [EC 1.17.1.3]. Catalysed by leucoanthocyanidin reductase (LAR, K13081).
Pelargonidin <=> Pelargonidin 3-O-glucoside. Reaction R06534: Pelargonidin + UDP-glucose <=> Pelargonidin 3-O-glucoside + UDP [EC 2.4.1.115]. Catalysed by anthocyanidin 3-O-glucosyltransferase (BZ1, K12930).
Pelargonidin 3-O-glucoside <=> Pelargonidin 3-O-(6-caffeoyl-beta-D-glucoside). Reaction R07873: Pelargonidin 3-O-glucoside + Caffeoyl-CoA <=> Pelargonidin 3-O-(6-caffeoyl-beta-D-glucoside) + CoA [EC 2.3.1.215]. Catalysed by anthocyanidin 3-O-glucoside 6''-O-acyltransferase (K21383).
Links Pelargonidin 3-O-(6-caffeoyl-beta-D-glucoside) and Pelargonidin 3-O-(6-caffeoyl-beta-D-glucoside) 5-O-beta-D-glucoside. Reaction R07875: Pelargonidin 3-O-(6-caffeoyl-beta-D-glucoside) + UDP-glucose <=> Pelargonidin 3-O-(6-caffeoyl-beta-D-glucoside) 5-O-beta-D-glucoside + UDP [EC 2.4.1.-].
Pelargonidin 3-O-(6-caffeoyl-beta-D-glucoside) 5-O-beta-D-glucoside <=> 4'''-Demalonylsalvianin. Reaction R06799: Pelargonidin 3-O-(6-caffeoyl-beta-D-glucoside) 5-O-beta-D-glucoside + Malonyl-CoA <=> 4'''-Demalonylsalvianin + CoA [EC 2.3.1.172]. Catalysed by anthocyanin 5-O-glucoside-6'''-O-malonyltransferase (5MaT1, K12934).
4'''-Demalonylsalvianin <=> Salvianin. Reaction R06800: 4'''-Demalonylsalvianin + Malonyl-CoA <=> Salvianin + CoA [EC 2.3.1.214]. Catalysed by anthocyanin 5-O-glucoside-4'''-O-malonyltransferase (5MaT2, K12935).
Penicillin <=> 6-Aminopenicillanate. Reaction R02170: Penicillin + H2O <=> Carboxylate + 6-Aminopenicillanate [EC 3.5.1.11]. Catalysed by penicillin G amidase (pac, K01434); penicillin V amidase (yxeI, K24041).
Penicillin <=> Penicilloic acid. Reaction R06363: Penicillin + H2O <=> Penicilloic acid [EC 3.5.2.6]. Catalysed by beta-lactamase class A (penP, K17836).
Fe-coproporphyrin III <=> Coproporphyrin III. Reaction R11329: Fe-coproporphyrin III + 2 H+ <=> Coproporphyrin III + Fe2+ [EC 4.99.1.9]. Catalysed by protoporphyrin/coproporphyrin ferrochelatase (hemH, FECH, K01772).
Reaction R06589: Kanosamine 6-phosphate <=> Aminofructose 6-phosphate [EC 5.3.1.-].
Aminofructose 6-phosphate <=> Iminoerythrose 4-phosphate. Reaction R06590: Aminofructose 6-phosphate + D-Ribose 5-phosphate <=> Iminoerythrose 4-phosphate + Sedoheptulose 7-phosphate [EC 2.2.1.1]. Catalysed by transketolase (tktA, tktB, K00615).
Iminoerythrose 4-phosphate <=> AminoDAHP. Reaction R06591: Iminoerythrose 4-phosphate + Phosphoenolpyruvate + H2O <=> AminoDAHP + Orthophosphate. Catalysed by 3,4-Dideoxy-4-amino-D-arabino-heptulosonate 7-phosphate synthase (rifH, K16019).
AminoDAHP <=> AminoDHQ. Reaction R06592: AminoDAHP <=> AminoDHQ + Orthophosphate. Catalysed by 5-deoxy-5-amino-3-dehydroquinate synthase (rifG, asm47, K16020).
AminoDHQ <=> 5-Amino-5-deoxy-3-dehydroshikimate. Reaction R06593: AminoDHQ <=> 5-Amino-5-deoxy-3-dehydroshikimate + H2O. Catalysed by 5-deoxy-5-amino-3-dehydroquinate dehydratase (rifJ, asm23, K16021).
5-Amino-5-deoxy-3-dehydroshikimate <=> 3-Amino-5-hydroxybenzoate. Reaction R06595: 5-Amino-5-deoxy-3-dehydroshikimate <=> 3-Amino-5-hydroxybenzoate + H2O [EC 4.2.1.144]. Catalysed by 3-amino-5-hydroxybenzoate synthase (rifK, asm24, K16016).
Kanosamine <=> Kanosamine 6-phosphate. Reaction R06588: ATP + Kanosamine <=> ADP + Kanosamine 6-phosphate [EC 2.7.1.179]. Catalysed by kanosamine 6-kinase (rifN, asm22, K16018).
Reaction R11464: dTDP-4-oxo-5-C-methyl-L-rhamnose <=> dTDP-4-amino-4,6-dideoxy-5-C-methyl-D-allose. Catalysed by aminotransferase (sgcA4, K21326).
Reaction R11465: dTDP-4-amino-4,6-dideoxy-5-C-methyl-D-allose <=> dTDP-4-dimethylamino-4,6-dideoxy-5-C-methyl-D-allose [EC 2.1.1.-]. Catalysed by N-methyltransferase (sgcA5, K21327).
Cadaverine <=> 5-Aminopentanal. Reaction R06740: Cadaverine + H2O + Oxygen <=> 5-Aminopentanal + Ammonia + Hydrogen peroxide [EC 1.4.3.21]. Catalysed by primary-amine oxidase (AOC3, AOC2, K00276).
Reaction R06741: 5-Aminopentanal <=> Piperideine.
Links Piperideine and Lobelanine. Reaction R08423: Piperideine + trans-Cinnamate + Benzoyl-CoA <=> Lobelanine + CoA.
Reaction R08424: Lobelanine <=> Lobeline.
Reaction R08418: Cadaverine <=> Lupinine.
Reaction R08419: Cadaverine <=> (-)-Sparteine.
Reaction R08420: (-)-Sparteine <=> Cytisine.
4,4'-Diaponeurosporene <=> 4,4'-Diaponeurosporenic acid. Reaction R07654: 4,4'-Diaponeurosporene + 3 Reduced acceptor + 3 Oxygen <=> 4,4'-Diaponeurosporenic acid + 3 Acceptor + 4 H2O. Catalysed by diapolycopene oxygenase (crtP, K10210).
4,4'-Diaponeurosporene <=> 4,4'-Diapolycopene. Reaction R09746: 4,4'-Diaponeurosporene + FAD <=> 4,4'-Diapolycopene + FADH2 [EC 1.3.8.2]. Catalysed by 4,4'-diapophytoene desaturase (crtN, K10209).
4,4'-Diapolycopene <=> 4,4'-Diapolycopenedial. Reaction R09671: 4,4'-Diapolycopene + 4 Reduced acceptor + 4 Oxygen <=> 4,4'-Diapolycopenedial + 4 Acceptor + 6 H2O [EC 1.14.99.44]. Catalysed by diapolycopene oxygenase (crtP, K10210).
4,4'-Diapolycopenedial <=> 4,4'-Diapolycopene-4,4'-dioate. Reaction R11914: 4,4'-Diapolycopenedial + 2 H2O + 2 Acceptor <=> 4,4'-Diapolycopene-4,4'-dioate + 2 Reduced acceptor [EC 1.2.99.10]. Catalysed by 4,4'-diapolycopenoate synthase (ald, crtNc, K22445); 4,4'-diapolycopenoate synthase / 4,4'-diaponeurosporenal dehydrogenase (crtNc, aldH, K25072).
17-Dehydropreakuammicine <=> 17-Dehydropreakuammicine hydrate. Reaction R13382: 17-Dehydropreakuammicine + H2O <=> 17-Dehydropreakuammicine hydrate [EC 1.14.19.80]. Catalysed by (19E)-geissoschizine oxidase (GO, K27780).
17-Dehydropreakuammicine hydrate <=> Akuammicine. Reaction R13331: 17-Dehydropreakuammicine hydrate <=> Akuammicine + Formate [EC 1.14.19.80]. Catalysed by (19E)-geissoschizine oxidase (GO, K27780).
Wieland-Gumlich aldehyde <=> Diaboline. Reaction R13335: Wieland-Gumlich aldehyde + Acetyl-CoA <=> Diaboline + CoA [EC 2.3.1.326]. Catalysed by (19E)-17,18-epoxy-17-hydroxycur-19-ene N-acetyltransferase (AT, K27785).
Links Fusarinine C and Triacetylfusarinine C. Reaction R13755: Fusarinine C + 3 Acetyl-CoA <=> Triacetylfusarinine C + 3 CoA [EC 2.3.1.-]. Catalysed by fusarinine C N2-transacetylase (SIDG, K22153).
AMP <=> ADP. Reaction R00122: ADP + H2O <=> AMP + Orthophosphate [EC 3.6.1.5]. Catalysed by apyrase (ENTPD1_3_8, CD39, K01510); apyrase (APY, K14641); Golgi apyrase (YND1, K14642).
AMP <=> ADP. Reaction R00127: ATP + AMP <=> 2 ADP [EC 2.7.4.3]. Catalysed by adenylate kinase (adk, AK, K00939); adenylate kinase (AK6, FAP7, K18532); adenylate/nucleoside-diphosphate kinase (AK9, K18533).
AMP <=> IMP. Reaction R00181: AMP + H2O <=> IMP + Ammonia [EC 3.5.4.17, 3.5.4.6]. Catalysed by AMP deaminase (AMPD, K01490).
IMP <=> 1-(5'-Phosphoribosyl)-5-formamido-4-imidazolecarboxamide. Reaction R01127: IMP + H2O <=> 1-(5'-Phosphoribosyl)-5-formamido-4-imidazolecarboxamide [EC 3.5.4.10]. Catalysed by phosphoribosylaminoimidazolecarboxamide formyltransferase / IMP cyclohydrolase (purH, K00602); IMP cyclohydrolase (purO, K11176).
IMP <=> Xanthosine 5'-phosphate. Reaction R01130: IMP + NAD+ + H2O <=> Xanthosine 5'-phosphate + NADH + H+ [EC 1.1.1.205]. Catalysed by IMP dehydrogenase (IMPDH, guaB, K00088).
Xanthosine 5'-phosphate <=> Xanthine. Reaction R02142: Xanthosine 5'-phosphate + Diphosphate <=> Xanthine + 5-Phospho-alpha-D-ribose 1-diphosphate [EC 2.4.2.22, 2.4.2.8]. Catalysed by hypoxanthine phosphoribosyltransferase (hprT, hpt, K00760); xanthine phosphoribosyltransferase (gpt, K00769); xanthine phosphoribosyltransferase (xpt, K03816); bifunctional protein TilS/HprT (tilS-hprT, K15780); hypoxanthine phosphoribosyltransferase (HPT1, K19836).
Xanthine <=> 1-Methylxanthine. Reaction R07969: 1-Methylxanthine + NADH + H+ + Oxygen <=> Xanthine + NAD+ + Formaldehyde + H2O [EC 1.14.13.178]. Catalysed by methylxanthine N1-demethylase (ndmA, K21722).
1-Methylxanthine <=> Theophylline. Reaction R07975: Theophylline + NADH + H+ + Oxygen <=> 1-Methylxanthine + NAD+ + Formaldehyde + H2O [EC 1.14.13.179]. Catalysed by methylxanthine N3-demethylase (ndmB, K21723).
Theophylline <=> 3-Methylxanthine. Reaction R07973: Theophylline + NADH + H+ + Oxygen <=> 3-Methylxanthine + NAD+ + Formaldehyde + H2O [EC 1.14.13.178]. Catalysed by methylxanthine N1-demethylase (ndmA, K21722).
3-Methylxanthine <=> Xanthine. Reaction R07967: 3-Methylxanthine + NADH + H+ + Oxygen <=> Xanthine + NAD+ + Formaldehyde + H2O [EC 1.14.13.179]. Catalysed by methylxanthine N3-demethylase (ndmB, K21723).
Xanthine <=> 1-Methylxanthine. Reaction R07970: 1-Methylxanthine + NADPH + H+ + Oxygen <=> Xanthine + NADP+ + Formaldehyde + H2O [EC 1.14.13.178]. Catalysed by methylxanthine N1-demethylase (ndmA, K21722).
1-Methylxanthine <=> Theophylline. Reaction R07976: Theophylline + NADPH + H+ + Oxygen <=> 1-Methylxanthine + NADP+ + Formaldehyde + H2O [EC 1.14.13.179]. Catalysed by methylxanthine N3-demethylase (ndmB, K21723).
Theophylline <=> 3-Methylxanthine. Reaction R07974: Theophylline + NADPH + H+ + Oxygen <=> 3-Methylxanthine + NADP+ + Formaldehyde + H2O [EC 1.14.13.178]. Catalysed by methylxanthine N1-demethylase (ndmA, K21722).
3-Methylxanthine <=> Xanthine. Reaction R07968: 3-Methylxanthine + NADPH + H+ + Oxygen <=> Xanthine + NADP+ + Formaldehyde + H2O [EC 1.14.13.179]. Catalysed by methylxanthine N3-demethylase (ndmB, K21723).
Xanthosine 5'-phosphate <=> Xanthosine. Reaction R02719: Xanthosine 5'-phosphate + H2O <=> Xanthosine + Orthophosphate [EC 3.1.3.5]. Catalysed by 5'-nucleotidase (K01081); 5'-nucleotidase (nagD, K02566); 5'/3'-nucleotidase (surE, K03787); 2',3'-cyclic-nucleotide 2'-phosphodiesterase / 3'-nucleotidase / 5'-nucleotidase (yfkN, K08693); 5'-nucleotidase / UDP-sugar diphosphatase (ushA, K11751); 5'-nucleotidase (NT5E, CD73, K19970).
Xanthosine <=> Xanthine. Reaction R02143: Xanthosine + H2O <=> Xanthine + D-Ribose [EC 3.2.2.1]. Catalysed by purine nucleosidase (K01239).
Xanthosine <=> Xanthine. Reaction R02297: Xanthosine + Orthophosphate <=> Xanthine + alpha-D-Ribose 1-phosphate [EC 2.4.2.1, 2.4.2.-]. Catalysed by purine-nucleoside phosphorylase (punA, PNP, K03783); purine-nucleoside phosphorylase (deoD, K03784); purine/pyrimidine-nucleoside phosphorylase (ppnP, K09913).
Xanthosine <=> 7-Methylxanthosine. Reaction R07917: S-Adenosyl-L-methionine + Xanthosine <=> S-Adenosyl-L-homocysteine + 7-Methylxanthosine [EC 2.1.1.158]. Catalysed by 7-methylxanthosine synthase (XMT, K12729).
7-Methylxanthosine <=> 7-Methylxanthine. Reaction R07918: 7-Methylxanthosine + H2O <=> 7-Methylxanthine + D-Ribose [EC 3.2.2.25]. Enzyme: N-methyl nucleosidase.
7-Methylxanthine <=> Theobromine. Reaction R07919: S-Adenosyl-L-methionine + 7-Methylxanthine <=> S-Adenosyl-L-homocysteine + Theobromine [EC 2.1.1.159, 2.1.1.160]. Catalysed by theobromine synthase (MXMT, K12730); caffeine synthase (DXMT, K12731).
Theobromine <=> Caffeine. Reaction R07920: S-Adenosyl-L-methionine + Theobromine <=> S-Adenosyl-L-homocysteine + Caffeine [EC 2.1.1.160]. Catalysed by caffeine synthase (DXMT, K12731).
Links Caffeine and Theophylline. Reaction R07971: Caffeine + NADH + H+ + Oxygen <=> Theophylline + NAD+ + Formaldehyde + H2O [EC 1.13.12.-].
Links Caffeine and Theophylline. Reaction R07972: Caffeine + NADPH + H+ + Oxygen <=> Theophylline + NADP+ + Formaldehyde + H2O [EC 1.13.12.-].
Theobromine <=> Caffeine. Reaction R07955: Caffeine + NADH + H+ + Oxygen <=> Theobromine + NAD+ + Formaldehyde + H2O [EC 1.14.13.178]. Catalysed by methylxanthine N1-demethylase (ndmA, K21722).
Theobromine <=> Caffeine. Reaction R07956: Caffeine + NADPH + H+ + Oxygen <=> Theobromine + NADP+ + Formaldehyde + H2O [EC 1.14.13.178]. Catalysed by methylxanthine N1-demethylase (ndmA, K21722).
7-Methylxanthine <=> Theobromine. Reaction R07961: Theobromine + NADH + H+ + Oxygen <=> 7-Methylxanthine + NAD+ + Formaldehyde + H2O [EC 1.14.13.179]. Catalysed by methylxanthine N3-demethylase (ndmB, K21723).
7-Methylxanthine <=> Theobromine. Reaction R07962: Theobromine + NADPH + H+ + Oxygen <=> 7-Methylxanthine + NADP+ + Formaldehyde + H2O [EC 1.14.13.179]. Catalysed by methylxanthine N3-demethylase (ndmB, K21723).
7-Methylxanthine <=> Xanthine. Reaction R07965: 7-Methylxanthine + NADH + H+ + Oxygen <=> Xanthine + NAD+ + Formaldehyde + H2O [EC 1.14.13.128]. Catalysed by 7-methylxanthine demethylase (ndmC, K21724).
7-Methylxanthine <=> Xanthine. Reaction R07966: 7-Methylxanthine + NADPH + H+ + Oxygen <=> Xanthine + NADP+ + Formaldehyde + H2O [EC 1.14.13.128]. Catalysed by 7-methylxanthine demethylase (ndmC, K21724).
AMP <=> ADP. Reaction R00333: Nucleoside triphosphate + AMP <=> NDP + ADP [EC 2.7.4.10]. Catalysed by nucleoside-triphosphate--adenylate kinase (AK3, K00944).
L-Asparagine <=> L-Aspartate. Reaction R00483: ATP + L-Aspartate + Ammonia <=> AMP + Diphosphate + L-Asparagine [EC 6.3.1.1, 6.3.5.4]. Catalysed by aspartate--ammonia ligase (asnA, K01914).
L-Asparagine <=> L-Aspartate. Reaction R00485: L-Asparagine + H2O <=> L-Aspartate + Ammonia [EC 3.5.1.1, 3.5.1.38, 3.5.5.4]. Catalysed by L-asparaginase (ansA, ansB, K01424); glutamin-(asparagin-)ase (aspQ, ansB, K05597); L-asparaginase / beta-aspartyl-peptidase (ASRGL1, iaaA, K13051).
Sulfate <=> Adenylyl sulfate. Reaction R00529: ATP + Sulfate <=> Diphosphate + Adenylyl sulfate [EC 2.7.7.4]. Catalysed by bifunctional enzyme CysN/CysC (cysNC, K00955); sulfate adenylyltransferase subunit 1 (cysN, K00956); sulfate adenylyltransferase subunit 2 (cysD, K00957); sulfate adenylyltransferase (sat, met3, K00958); 3'-phosphoadenosine 5'-phosphosulfate synthase (PAPSS, K13811).
L-Asparagine <=> L-Aspartate. Reaction R00578: ATP + L-Aspartate + L-Glutamine + H2O <=> AMP + Diphosphate + L-Asparagine + L-Glutamate [EC 6.3.5.4]. Catalysed by asparagine synthase (glutamine-hydrolysing) (asnB, ASNS, K01953).
N-Acetylornithine <=> L-Ornithine. Reaction R00669: N-Acetylornithine + H2O <=> Acetate + L-Ornithine [EC 3.5.1.14, 3.5.1.16]. Catalysed by acetylornithine deacetylase (argE, K01438); aminoacylase (ACY1, K14677).
(S)-Lactate <=> Pyruvate. Reaction R00703: (S)-Lactate + NAD+ <=> Pyruvate + NADH + H+ [EC 1.1.1.27]. Catalysed by L-lactate dehydrogenase (LDH, ldh, K00016).
Ethanol <=> Acetaldehyde. Reaction R00746: Ethanol + NADP+ <=> Acetaldehyde + NADPH + H+ [EC 1.1.1.2, 1.1.1.71]. Catalysed by alcohol dehydrogenase (NADP+) (AKR1A1, adh, K00002); alcohol/geraniol dehydrogenase (NADP+) (ahr, K12957); alcohol dehydrogenase (NADP+) (yahK, K13979).
Ethanol <=> Acetaldehyde. Reaction R00754: Ethanol + NAD+ <=> Acetaldehyde + NADH + H+ [EC 1.1.1.1, 1.1.1.71]. Catalysed by alcohol dehydrogenase (ADH, K00001); S-(hydroxymethyl)glutathione dehydrogenase / alcohol dehydrogenase (frmA, ADH5, K00121); alcohol dehydrogenase (eutG, K04022); acetaldehyde dehydrogenase / alcohol dehydrogenase (adhE, K04072); alcohol dehydrogenase 1/7 (ADH1_7, K13951); alcohol dehydrogenase 6 (ADH6, K13952); alcohol dehydrogenase, propanol-preferring (adhP, K13953); alcohol dehydrogenase (yiaY, K13954); alcohol dehydrogenase class-P (ADH1, K18857); alcohol / (R,R)-butanediol / aldehyde dehydrogenase (adh, K28615).
5-Phosphoribosylamine <=> 5-Phospho-alpha-D-ribose 1-diphosphate. Reaction R01072: 5-Phosphoribosylamine + Diphosphate + L-Glutamate <=> L-Glutamine + 5-Phospho-alpha-D-ribose 1-diphosphate + H2O [EC 2.4.2.14]. Catalysed by amidophosphoribosyltransferase (purF, PPAT, K00764).
L-Leucine <=> 4-Methyl-2-oxopentanoate. Reaction R01088: L-Leucine + H2O + NAD+ <=> 4-Methyl-2-oxopentanoate + Ammonia + NADH + H+ [EC 1.4.1.9]. Catalysed by leucine dehydrogenase (K00263).
L-Leucine <=> 4-Methyl-2-oxopentanoate. Reaction R01090: L-Leucine + 2-Oxoglutarate <=> 4-Methyl-2-oxopentanoate + L-Glutamate [EC 2.6.1.42, 2.6.1.6, 2.6.1.67]. Catalysed by branched-chain amino acid aminotransferase (ilvE, K00826).
Butanoyl-CoA <=> Crotonoyl-CoA. Reaction R01171: Butanoyl-CoA + NAD+ <=> Crotonoyl-CoA + NADH + H+ [EC 1.3.1.44]. Catalysed by enoyl-[acyl-carrier protein] reductase / trans-2-enoyl-CoA reductase (NAD+) (fabV, ter, K00209).
Butanoyl-CoA <=> Crotonoyl-CoA. Reaction R01175: Butanoyl-CoA + FAD <=> FADH2 + Crotonoyl-CoA [EC 1.3.3.6, 1.3.8.1, 1.3.8.7, 1.3.99.-]. Catalysed by acyl-CoA oxidase (ACOX1_3, POX1, K00232); butyryl-CoA dehydrogenase (ACADS, bcd, K00248); acyl-CoA dehydrogenase (ACADM, acd, K00249); short-chain 2-methylacyl-CoA dehydrogenase (ACADSB, K09478).
L-Asparagine <=> 3-Cyano-L-alanine. Reaction R01267: L-Asparagine <=> 3-Cyano-L-alanine + H2O [EC 3.5.5.4, 4.2.1.65]. Catalysed by beta-cyano-L-alanine hydratase/nitrilase (NIT4, K13035).
Phenyllactate <=> Phenylpyruvate. Reaction R01370: Phenyllactate + NAD+ <=> Phenylpyruvate + NADH + H+ [EC 1.1.1.110, 1.1.1.237]. Catalysed by hydroxycarboxylate dehydrogenase B (hcxB, K13574); hydroxyphenylpyruvate reductase (HPPR, K18606); aromatic 2-oxoacid reductase (fldH, K23109).
Phenyllactate <=> Phenylpyruvate. Reaction R01371: Phenyllactate + NADP+ <=> Phenylpyruvate + NADPH + H+ [EC 1.1.1.237]. Catalysed by hydroxycarboxylate dehydrogenase B (hcxB, K13574); hydroxyphenylpyruvate reductase (HPPR, K18606).
Reaction R01602: alpha-D-Glucose <=> beta-D-Glucose [EC 5.1.3.3]. Catalysed by aldose 1-epimerase (galM, GALM, K01785).
beta-D-Glucose <=> beta-D-Glucose 6-phosphate. Reaction R01600: ATP + beta-D-Glucose <=> ADP + beta-D-Glucose 6-phosphate [EC 2.7.1.1, 2.7.1.2]. Catalysed by hexokinase (HK, K00844); glucokinase (glk, K00845); glucokinase (GCK, K12407); glucokinase (glk, K25026).
beta-D-Glucose <=> beta-D-Glucose 6-phosphate. Reaction R02187: Polyphosphate + beta-D-Glucose <=> Polyphosphate + beta-D-Glucose 6-phosphate [EC 2.7.1.63]. Catalysed by polyphosphate glucokinase (ppgK, K00886).
beta-D-Glucose <=> beta-D-Glucose 6-phosphate. Reaction R09086: beta-D-Glucose + ADP <=> beta-D-Glucose 6-phosphate + AMP [EC 2.7.1.147]. Catalysed by ADP-dependent phosphofructokinase/glucokinase (pfkC, K00918); ADP-dependent glucokinase (ADPGK, K08074).
Apo-[acyl-carrier protein] <=> Acyl-carrier protein. Reaction R01625: CoA + Apo-[acyl-carrier protein] <=> Adenosine 3',5'-bisphosphate + Acyl-carrier protein [EC 2.7.8.7, 2.7.8.-]. Catalysed by holo-[acyl-carrier protein] synthase (acpS, K00997); enterobactin synthetase component D / holo-[acyl-carrier protein] synthase (entD, pptT, K02362).
alpha-D-Glucose <=> alpha-D-Glucose 6-phosphate. Reaction R01786: ATP + alpha-D-Glucose <=> ADP + alpha-D-Glucose 6-phosphate [EC 2.7.1.1, 2.7.1.2]. Catalysed by hexokinase (HK, K00844); glucokinase (glk, K00845); glucokinase (GCK, K12407); glucokinase (glk, K25026).
Homoisocitrate <=> 2-Oxoadipate. Reaction R01934: Homoisocitrate + NAD+ <=> 2-Oxoadipate + CO2 + NADH + H+ [EC 1.1.1.286, 1.1.1.87]. Catalysed by homoisocitrate dehydrogenase (LYS12, K05824); methanogen homoisocitrate dehydrogenase (aksF, K10978); isocitrate--homoisocitrate dehydrogenase (HICDH, K17753).
(S)-3-Hydroxybutanoyl-CoA <=> Acetoacetyl-CoA. Reaction R01975: (S)-3-Hydroxybutanoyl-CoA + NAD+ <=> Acetoacetyl-CoA + NADH + H+ [EC 1.1.1.35]. Catalysed by 3-hydroxyacyl-CoA dehydrogenase (HADH, K00022); 3-hydroxyacyl-CoA dehydrogenase / enoyl-CoA hydratase / 3-hydroxybutyryl-CoA epimerase (fadJ, K01782); 3-hydroxyacyl-CoA dehydrogenase / enoyl-CoA hydratase / 3-hydroxybutyryl-CoA epimerase / enoyl-CoA isomerase (fadB, K01825); enoyl-CoA hydratase / 3-hydroxyacyl-CoA dehydrogenase / 3,2-trans-enoyl-CoA isomerase (EHHADH, K07514); enoyl-CoA hydratase/3-hydroxyacyl-CoA dehydrogenase (MFP2, K10527).
Reaction R02007: (+)-Bornyl diphosphate <=> Geranyl diphosphate [EC 5.5.1.8]. Catalysed by bornyl diphosphate synthase (K15098).
2-Hexaprenyl-3-methyl-5-hydroxy-6-methoxy-1,4-benzoquinone <=> Ubiquinone-6. Reaction R02175: 2-Hexaprenyl-3-methyl-5-hydroxy-6-methoxy-1,4-benzoquinone + S-Adenosyl-L-methionine <=> Ubiquinone-6 + S-Adenosyl-L-homocysteine [EC 2.1.1.64]. Catalysed by polyprenyldihydroxybenzoate methyltransferase / 3-demethylubiquinol 3-O-methyltransferase (COQ3, K00591).
